Reaction: 2-oxoglutarate + O2 + hexyl sulfate = CO2 + H(+) + succinate + sulfate + hexanal
Mass and charge balanced.
Compounds:
- 2-oxoglutarate (MNXM1368744; chebi:16810), C5H4O5, charge -2, SMILES O=C([O-])CCC(=O)C(=O)[O-]
- O2 (MNXM735438; chebi:15379), O2, charge 0, SMILES O=O
- hexyl sulfate (MNXM819212; chebi:157688), C6H13O4S, charge -1, SMILES CCCCCCOS(=O)(=O)[O-]
- CO2 (MNXM13; chebi:16526), CO2, charge 0, SMILES O=C=O
- H(+) (MNXM1; mnx:PROTON), H, charge 1, SMILES [H+]
- succinate (MNXM25; chebi:30031), C4H4O4, charge -2, SMILES O=C([O-])CCC(=O)[O-]
- sulfate (MNXM58; chebi:16189), O4S, charge -2, SMILES O=S(=O)([O-])[O-]
- hexanal (MNXM8718; chebi:88528), C6H12O, charge 0, SMILES CCCCCC=O

The same reaction in each source database:
- MetaCyc: hexyl sulfate + dioxygen + 2-oxoglutarate => 1-hexanal + succinate + CO2 + sulfate + H+
- Rhea: hexyl sulfate + 2-oxoglutarate + O2 = hexanal + sulfate + succinate + CO2 + H(+)

Names: alkyl sulfatase
EC numbers: 1.14.11.77 (alkyl sulfatase)
Source identifiers: MetaCyc RXN-20183, Rhea 65728
MetaNetX MNXR164643
